Reaction: Enzyme-Tetrahydrofolate-Glycine complex (MNXM1137481) = holo-SHMT-Tetrahydrofolate (MNXM1137482) + glycine (MNXM29)
Not balanced or not checked.
Compounds:
- Enzyme-Tetrahydrofolate-Glycine complex (MNXM1137481; sabiorkM:32150)
- holo-SHMT-Tetrahydrofolate (MNXM1137482; sabiorkM:32151)
- glycine (MNXM29; chebi:57305), C2H5NO2, charge 0, SMILES [NH3+]CC(=O)[O-]

The same reaction in each source database:
- SABIO-RK: Glycine + holo-SHMT-Tetrahydrofolate = Enzyme-Tetrahydrofolate-Glycine complex

Names: glycine hydroxymethyltransferase
EC numbers: 2.1.2.1 (glycine hydroxymethyltransferase)
Source identifiers: SABIO-RK 15782
MetaNetX MNXR195166
